Growth, reduction
Key event 1467, AOP-Wiki

Level of organisation: Individual
Upstream events: Reduced, Swimming performance; Reduction, Vitellogenin accumulation into oocytes and oocyte growth/development

Part of:
- Inhibition of lysyl oxidase leading to enhanced chronic fish toxicity (AOP 242, as adverse outcome)
- Aromatase inhibition leads to reproductive toxicity (including growth and developmental toxicity) in adult female zebrafish (AOP 549, as adverse outcome)